Pathway figure: Novel hydrated graphene ribbon unexpectedly promotes aged seed germination and root differentiation
Paper: Novel hydrated graphene ribbon unexpectedly promotes aged seed germination and root differentiation. Xiangang Hu, et al. Sci Rep. 2014;4:3782. PMC3896910, F7

Caption: Inserted thermal maps represent the relative abundance of metabolites. In thermal maps, the four columns from left to right represent the control, G, HGR, and GO groups, respectively. Numbers in brackets represent the color range of thermal maps from the lower limit to the upper limit. Solid and dash lines represent direct and indirect reactions, respectively. S, seed; L, leaf; W, whole wheat; G, germination rate; R, root differentiation; F, fresh weight; Ca, chlorophyll a; Ca/b, ratio of chlorophyll a to chlorophyll b.
